hsa-miR-142-3p
Mus musculus, miRTarBase

Content: experimentally tested microRNA to target interactions; genes are those of the organism named

Repressed targets with strong evidence (2):
- Hmgb1 (high mobility group box 1): Luciferase reporter assay, qRT-PCR, Western blot (site UUUGUAUAGUUAACACACUACC, UUUGUAUAGUUAACAGUGAUGC); PMID 27447821
- Wasl (WASP like actin nucleation promoting factor): GFP reporter assay, Luciferase reporter assay, Western blot; PMID 23760605
